Candidate Homo sapiens genes, from OCR of the figure and alias matching: APC, CD40LG, CD40, CCL11, TNF, MBP, EPX, FCER1G

Caption: —Signatures of positive selection in the primate type 2 immune response pathway. (A) Overview of the type 2 immune response pathway in humans. Recognition of allergens by antigen presenting cells (APCs) leads to activation of naïve Th0 cells into mature Th2 cells. Secreted cytokines IL-13, IL-4, IL-5, IL-9 and IL-10 contribute to activation of B-cells, granulocytes and remodeling of the lung epithelia. Together these responses contribute to allergic inflammation characteristic of asthma in conducting airways. The IgE receptor, FcεRI, is comprised of FCER1A, MS4A2, and FCER1G. Genes exhibiting signatures of positive selection are shown in red. (B) Summary of screen for evidence of positive selection among allergic immune response factors. Nine primate orthologs for each gene representing hominoid, Old World, and New World monkeys were analyzed using codeml from the PAML software package. P values and 2d statistics are shown for model comparisons of M7 versus M8. Genes with statistical support (P < 0.01) for positive selection are highlighted in red. *ECP is only present in hominoid and Old World monkey genomes, preventing the inclusion of New World monkeys for phylogenetic analyses.
Paper: Rapid Evolution of Primate Type 2 Immune Response Factors Linked to Asthma Susceptibility. Matthew F. Barber, et al. Genome Biol Evol. 2017 Jun;9(6):1757-1765. PMC5569703, F1
Pathway figure: Rapid Evolution of Primate Type 2 Immune Response Factors Linked to Asthma Susceptibility
